Pathway figure: Brain-derived Neurotrophic Factor and Its Applications through Nanosystem Delivery
Paper: Brain-derived Neurotrophic Factor and Its Applications through Nanosystem Delivery. Mengyao Xia, et al. Iran J Pharm Res. 2021 Autumn;20(4):137-151. PMC8842625, F3
Candidate Homo sapiens genes, from OCR of the figure and alias matching: CD40, ARHGEF7, ASCC1, H3P40, RELA, SYT1, GORASP1, WNK1, NFKBIA, NFKB1, BDNF, BDNF-AS, FAM20C, IKBKB

Caption: BDNF-Stem cell-Nano delivery system. In the case of brain inflammation or brain damage, it will induce the pro-inflammatory activation of NF-kB-dependent microglia and release toxic mediators, such as ROS and RNS, TNF, IL-1β, etc. The BDNF signaling pathway in the synaptic space will be reduced. BDNF-nano delivery system released BDNF and BDNF induced the expression of NF-κB and stimulates PLC-γ/PKC signal by activating IKKα and IKKβ kinases. These kinases phosphorylate the NF-κB inhibitory unit IκBα, leading to ubiquitin binding and subsequent degradation of IκBα through the proteasome. IκBα degradation induced the release of NF-κB and the formation of p50/p65 dimers, which bind to DNA and induced the expression of genes related to neuronal proliferation and differentiation
